Pathway figure: RPs interacting with p53 and MDM2
Paper: Ribosomal proteins in hepatocellular carcinoma: mysterious but promising. Qian Su, et al. Cell Biosci. 2024;14(NA). PMC11529329, F2
Automatic matches of the figure's words to Homo sapiens gene names (unchecked): MDM2, NDUFA13, RPL11, RPL23, RPL5, RPL26, RPL28, RPLP2, TLR4

Caption: RPs interacting with p53 and MDM2. p53 is regulated by MDM2, forming a negative feedback loop. RPs can directly bind to p53 mRNA or inhibit p53 degradation by binding to MDM2. (1) The increased RPS1 binds to RPL11, thereby attenuating RPL11-MDM2-p53 signaling. (2) The expression of SNORA18L5 in liver tissues preventing RPL5 and RL11 to bind to MDM2. (3) RPL28 may inhibit programmed cell death and lead to sorafenib resistance by regulating p53. (4) RPLP2 can activate TLR4 and PI3K/AKT signaling pathways and promotes the translocation of HIF-1α into the nucleus, finally promoting aerobic glycolysis in HCC cells. (Created in BioRender. Su, Q. (2023) www.BioRender.com/z40r347)
